2-Octaprenyl-6-methoxy-1,4-benzoquinol (cpd15359) in ModelSEED biochemistry

formula C47H72O3, charge 0, mass 684.0; SMILES COc1cc(O)cc(C/C=C(\C)CC/C=C(\C)CC/C=C(\C)CC/C=C(\C)CC/C=C(\C)CC/C=C(\C)CC/C=C(\C)CCC=C(C)C)c1O; InChIKey CZFRMASEEPTBAQ-MYCGWMCTSA-N

Synonyms: 2-Octaprenyl-6-methoxy-1-4-benzoquinol; 2-methoxy-6-all trans-octaprenyl-1,4-benzoquinol; 2-methoxy-6-[(2E,6E,10E,14E,18E,22E,26E)-3,7,11,15,19,23,27,31-octamethyldotriaconta-2,6,10,14,18,22,26,30-octaen-1-yl]benzene-1,4-diol; 2-methoxy-6-all trans-octaprenyl-2-methoxy-1,4-benzoquinol; 2-methoxy-6-all-trans-octaprenyl-1,4-benzoquinol; 2-methoxy-6-octaprenyl-2-methoxy-1,4-benzoquinol; 2-octaprenyl-6-methoxy-benzene-1,4-diol; 2-octaprenyl-6-methoxyhydroquinone

MetaCyc OCTAPRENYL-METHOXY-BENZOQUINONE; ChEBI 60655; BiGG 2ombz, 2ombzl

Formed in:
- 0.5 O2 + 2-Octaprenyl-6-methoxyphenol => 2-Octaprenyl-6-methoxy-1,4-benzoquinol (rxn09042)
- 3 H2O + 2 ATP + NAD + 2-Octaprenyl-6-methoxyphenol <=> NADH + 2 ADP + 2 Phosphate + 3 H+ + 2-Octaprenyl-6-methoxy-1,4-benzoquinol (rxn09043)
- NADPH + O2 + H+ + 2-Octaprenyl-6-methoxyphenol => H2O + NADP + 2-Octaprenyl-6-methoxy-1,4-benzoquinol (rxn17394, EC 1.14.13.-)
Consumed in:
- S-Adenosyl-L-methionine + 2-Octaprenyl-6-methoxy-1,4-benzoquinol <=> S-Adenosyl-homocysteine + H+ + 2-Octaprenyl3-methyl-6-methoxy- 1,4-benzoquinol (rxn09039, EC 2.1.1.201)
- NADP + 2-Octaprenyl-6-methoxy-1,4-benzoquinol => NADPH + 7 H+ + chlorobiumquinone (rxn36836, EC 1.6.5.2)
- NAD + 2-Octaprenyl-6-methoxy-1,4-benzoquinol => NADH + 7 H+ + chlorobiumquinone (rxn36837, EC 1.6.5.2)